Organism: Halorubrum lacusprofundi (strain ATCC 49239 / DSM 5036 / JCM 8891 / ACAM 34)

Sub-pathway: UDP from UMP (UMPK route)
Step 1 of 1: Uridylate kinase, gene pyrH (Hlac_2386), UniProt B9LSL4, EC 2.7.4.22
  UMP + ATP = UDP + ADP [RHEA:24400]
  Regulation: Inhibited by UTP.
  Location: Cytoplasm
  Evidence for the pathway: by sequence model

Pathway: CTP biosynthesis via de novo pathway (pyrimidine metabolism) in Halorubrum lacusprofundi (strain ATCC 49239 / DSM 5036 / JCM 8891 / ACAM 34).
